Summary of our findings and a proposed mechanism for the interaction between the adenosine/A1 receptor and glutamate/GluN1 (NMDA) and the substance P/NK1 receptor signalling pathways in controlling reflexes such as cough and airway obstruction
Central adenosine A1 receptors inhibit cough via suppression of excitatory glutamatergic and tachykininergic neurotransmission. Ahmed Z El‐Hashim, et al. Br J Pharmacol. 2018 Aug;175(15):3162-3174. PMC6031887, F7

Summary of our findings and a proposed mechanism for the interaction between the adenosine/A1 receptor and glutamate/GluN1 (NMDA) and the substance P/NK1 receptor signalling pathways in controlling reflexes such as cough and airway obstruction. Blockade of the A1 receptor results in an increased cough response and airway obstruction that is reversed following antagonism of the GluN1 and NK1 receptors. This suggests that stimulation of airway nerves results in an increased central adenosine release which, via the A1 receptor, limits the cough response possibly by reducing central glutamate and substance P release. We therefore propose that in conditions such as CHS, this cough inhibitory adenosine pathway may be dysfunctional.
